Organism: Homo sapiens
Source: HGNC, mainclass

Members (5):
1. CYB561, CYB561A3, CYB561D1, CYB561D2, CYBRD1

Category: Cytochrome b561